Reaction catalysed:
- 2 NADPH + O2 + 2 H(+) = 2 NADP(+) + 2 H2O
- 2 NADH + O2 + 2 H(+) = 2 NAD(+) + 2 H2O
Rhea reactions: 2 NADPH + O2 + 2 H(+) = 2 NADP(+) + 2 H2O (RHEA:37795); 2 NADH + O2 + 2 H(+) = 2 NAD(+) + 2 H2O (RHEA:37799)
Cofactors recorded on its proteins: FAD (1)

Swiss-Prot proteins (1 in 1 organisms):
- Thermococcus kodakarensis (strain ATCC BAA-918 / JCM 12380 / KOD1) (Pyrococcus kodakaraensis (strain KOD1)): TK1299 (Q5JGP4)

This is EC 1.6.3.2, NAD(P)H oxidase (H2O-forming).
Class: Oxidoreductases (EC 1.-.-.-) > Acting on NADH or NADPH (EC 1.6.-.-) > With oxygen as acceptor (EC 1.6.3.-)
Comments:
- NADPH is a better substrate than NADH.
- By removal of oxygen the enzyme is involved in aerobic tolerance in the thermophilic anaerobic archaeon Thermococcus profundus and in Giardia intestinalis, a microaerophilic single-celled parasite of the order Diplomonadida.
